Reaction: UDP-N-acetyl-D-glucosamine 2-epimerase
KEGG reaction R00414

Equation
UDP-N-acetyl-alpha-D-glucosamine + H2O <=> N-Acetyl-D-mannosamine + UDP

Compounds
* H2O (C00001, H2O)
* UDP (C00015, C9H14N2O12P2)
* UDP-N-acetyl-alpha-D-glucosamine (C00043, C17H27N3O17P2)
* N-Acetyl-D-mannosamine (C00645, C8H15NO6)

Substrate-product pairs
* UDP / UDP-N-acetyl-alpha-D-glucosamine (RC00005)
* UDP-N-acetyl-alpha-D-glucosamine / N-Acetyl-D-mannosamine (RC00288)

Pathways
* Biosynthesis of various nucleotide sugars (map00541)
* Metabolic pathways (map01100)
* Biosynthesis of nucleotide sugars (map01250)

Modules
* CMP-Neu5Ac biosynthesis, bacteria, UDP-GlcNAc => CMP-Neu5Ac (M00922)
* CMP-Neu5Ac/Neu5Gc biosynthesis, animals, UDP-GlcNAc => CMP-Neu5Ac => CMP-Neu5Gc (M00955)

Enzymes
* UDP-N-acetylglucosamine 2-epimerase (hydrolysing) (EC 3.2.1.183)
* UDP-N-acetylglucosamine 2-epimerase (non-hydrolysing) (EC 5.1.3.14)

Orthologs
* UDP-N-acetylglucosamine 2-epimerase (hydrolysing) (siaA, neuC1, K08068)
* bifunctional UDP-N-acetylglucosamine 2-epimerase / N-acetylmannosamine kinase (GNE, K12409): human GNE
* UDP-N-acetylglucosamine 2-epimerase (hydrolysing) (neuC, nnaA, K24257)

Comment
* possibly intermediate (2-acetamido-D-glucal)

Cross-references
* RHEA: 30686
